MNXR204228: reaction in the MetaNetX namespace

Reaction: N-acetyl-beta-neuraminate (MNXM1106047) + D-galactosyl-N-acylsphingosine (MNXM1560611) = N-Acetylneuraminyl-Galactosylceramide (MNXM1563861) + H2O (WATER)
Not balanced or not checked.

The same reaction in each source database:
- VMH ANMNLH: h + N-acetylneuraminate + D-galactosyl-N-acylsphingosine => Water + N-Acetylneuraminyl-Galactosylceramide
- VMH HMR_0834: Water + N-Acetylneuraminyl-Galactosylceramide => h + N-acetylneuraminate + D-galactosyl-N-acylsphingosine
